protein AF1q
KEGG ortholog K28871
Symbol: MLLT11

[Genes in model organisms]
  Homo sapiens (human): MLLT11
